# neuromedin B
KEGG ortholog K05223
Symbol: NMB

## Pathways
  Neuroactive ligand-receptor interaction (map04080)

## Functional classification
  KEGG Orthology (KO) > Brite Hierarchies > Protein families: signaling and cellular processes > Cytokines and neuropeptides
  Cytokines and neuropeptides > Neuropeptides > GPCR binding

## Genes in model organisms
  Homo sapiens (human): NMB
  Mus musculus (house mouse): Nmb
  Rattus norvegicus (rat): Nmb
  Danio rerio (zebrafish): nmbb, nmba
